Drug: Astegolimab (USAN/INN)
KEGG drug D11832

Properties:
* Formula: C6424H9878N1694O2030S52
* Exact mass: 144896.7274
* Mol weight: 144986.78
* Type: Peptide Monoclonal antibody
* Sequence: (Heavy chain) EVQLVQSGAE VKKPGESLKI SCKGSGYSFT NYWIGWVRQM PGKGLEWMGI IYPGNSDTRF SPSFQGQVTI SADKSITTAY LQWSSLKASD TAMYYCARHG TSSDYYGLDV WGQGTTVTVS SASTKGPSVF PLAPCSRSTS ESTAALGCLV KDYFPEPVTV SWNSGALTSG VHTFPAVLQS SGLYSLSSVV TVPSSNFGTQ TYTCNVDHKP SNTKVDKTVE RKCCVECPPC PAPPVAGPSV FLFPPKPKDT LMISRTPEVT CVVVDVSHED PEVQFNWYVD GVEVHNAKTK PREEQFNSTF RVVSVLTVVH QDWLNGKEYK CKVSNKGLPA PIEKTISKTK GQPREPQVYT LPPSREEMTK NQVSLTCLVK GFYPSDIAVE WESNGQPENN YKTTPPMLDS DGSFFLYSKL TVDKSRWQQG NVFSCSVMHE ALHNHYTQKS LSLSPGK (Light chain) DIQMTQSPSS LSASVGDRVT ITCQASQDIS NYLNWYQQKP GKAPKLLIYD ASNLETGVPS RFSGSGSGTD FTFTISSLQP EDIATYYCQQ DDNFPLTFGG GTKVEIKRTV AAPSVFIFPP SDEQLKSGTA SVVCLLNNFY PREAKVQWKV DNALQSGNSQ ESVTEQDSKD STYSLSSTLT LSKADYEKHK VYACEVTHQG LSSPVTKSFN RGEC (Disulfide bridge: H22-H96, H135-H'224, H148-H204, H223-L214, H224-H'135, H227-H'227, H230-H'230, H261-H321, H367-H425, H'22-H'96, H'148-H'204, H'223-L'214, H'261-H'321, H'367-H'425, L23-L88, L134-L194, L'23-L'88, L'134-L'194)

Efficacy:
* Antiasthmatic, Anti-interleukin 1 receptor-like1 antibody

Targets:
* IL1RL1

Pathways of the targets:
* Cytokine-cytokine receptor interaction (hsa04060)

Classification:
* Target-based classification of drugs > Signaling molecules and receptors > Cytokine receptors > Interleukin receptors > IL1RL1

Cross-references:
* CAS: 2173054-79-8
